LPA receptor mediated events
Signed pathway graph from NCI-PID. Organism: Homo sapiens.

- GTP activates or gives rise to (+) PAK1; GDP; RhoA/GTP
- PI-4-5-P2 activates or gives rise to (+) PIP3; IP3; DAG
- IP3 activates or gives rise to (+) Ca2+
- Ca2+ activates or gives rise to (+) PTK2B
- GNB1/GNG2 is a complex of Gi(beta/gamma)
- GNB1/GNG2 activates or gives rise to (+) HRAS/GTP; PI3K-beta
- NF kappa B1 p50/RelA is a complex of NF kappa B1 p50/RelA/I kappa B alpha
- NF kappa B1 p50/RelA activates or gives rise to (+) NF kappa B1 p50/RelA
- NF kappa B1 p50/RelA activates transcription of (+) IL8
- PTK2 promotes (+) cell migration (process)
- RAC1/GDP activates or gives rise to (+) GDP; PAK1
- RhoA/GDP activates or gives rise to (+) GDP; RhoA/GTP
- Arachidonic acid promotes (+) arachidonic acid secretion (process)
- Ca ++ activates or gives rise to (+) PTK2B
- HRAS/GDP activates or gives rise to (+) HRAS/GTP
- IL6 promotes (+) positive regulation of dendritic cell cytokine production (process)
- JNK cascade activates or gives rise to (+) AP1
- LPA/LPA1-2-3 is a complex of LPA1-2-3, LPA
- LPA/LPA1-2-3 activates or gives rise to (+) AP1; FAK; PLD2; LYN; IL8
- LPA/LPA1-2-3 promotes (+) positive regulation of dendritic cell cytokine production (process)
- FAK activates or gives rise to (+) PXN
- AP1 activates transcription of (+) IL8
- LPA/LPA1 is a complex of LPAR1, LPA
- LPA/LPA1 activates or gives rise to (+) G12/G13; PTK2B
- LPA/LPA1 activates transcription of (+) MMP2
- MMP2 promotes (+) endothelial cell migration (process)
- G12/G13 activates or gives rise to (+) ARHGEF1
- ARHGEF1 activates or gives rise to (+) RhoA/GTP
- Gi family is released or formed from LPA/LPA1, Gi(beta/gamma)
- Gi family activates or gives rise to (+) HRAS/GTP; Adenylyl Cyclase
- Adenylyl Cyclase suppresses (-) cAMP biosynthetic process (process)
- HRAS/GTP promotes (+) arachidonic acid secretion (process); MAPKKK cascade (process); positive regulation of mitosis (process)
- LPA/LPA2 is a complex of LPAR2, LPA
- LPA/LPA2 activates or gives rise to (+) TRIP6; Gq family; PTK2B
- PTK2B activates or gives rise to (+) GSK3B; PXN
- PXN promotes (+) cell migration (process); stress fiber formation (process)
- GSK3B activates or gives rise to (+) MAPT
- MAPT promotes (+) positive regulation of microtubule depolymerization (process)
- LPA/LPA3 is a complex of LPAR3, LPA
- LPA/LPA3 activates or gives rise to (+) Gq family
- Gq family activates or gives rise to (+) PLCG1
- PLCG1 activates or gives rise to (+) DAG
- Caspase 3 (tetramer) is a complex of LPA/LPA3, LPA/LPA1, CASP3
- LPA/LPA2/MAGI-3 is a complex of LPA/LPA2, MAGI-3
- LPA/LPA2/MAGI-3 activates or gives rise to (+) RhoA/GTP
- MMP9 107-707 activates or gives rise to (+) HBEGF
- HBEGF activates or gives rise to (+) HBEGF
- HB-EGF/EGFR is a complex of HBEGF, EGFR
- HB-EGF/EGFR activates transcription of (+) IL8
- PRKCE activates or gives rise to (+) TIAM1
- LPA/LPA2/NHERF2 is a complex of SLC9A3R2, LPA/LPA2
- LPA/LPA2/NHERF2 activates or gives rise to (+) PLCB3
- PLCB3 activates or gives rise to (+) DAG
- DAG activates or gives rise to (+) PKC (alpha/beta/epsilon/zeta); PKC delta
- PKC delta activates or gives rise to (+) LYN
- NFKBIA is released or formed from PKC delta, LPA/LPA1-2-3, NF kappa B1 p50/RelA/I kappa B alpha
- PKC (alpha/beta/epsilon/zeta) activates or gives rise to (+) PKD; ADRA1B
- SRC activates or gives rise to (+) TRIP6
- cAMP promotes (+) cAMP biosynthetic process (process)
- TRIP6/p130 Cas/FAK1/Paxillin is a complex of CRK, PTK2, PXN, p130 Cas, TRIP6
- TRIP6/p130 Cas/FAK1/Paxillin promotes (+) cell migration (process)
- PI3K-beta activates or gives rise to (+) AKT1; TIAM1
- TIAM1 activates or gives rise to (+) PAK1
- TIAM1 inhibits (-) RhoA/GTP
- RhoA/GTP activates or gives rise to (+) PI3K-beta
- RhoA/GTP promotes (+) contractile ring contraction involved in cytokinesis (process)
- H2O2 is released or formed from RhoA/GTP, PLD2
- H2O2 promotes (+) regulation of stress fiber formation (process)
- PAK1 promotes (+) cell migration (process); lamellipodium assembly (process)
- EGFR/PI3K-beta/Gab1 is a complex of LPA/LPA1-2-3, GAB1, PI3K-beta, EGFR
- EGFR/PI3K-beta/Gab1 activates or gives rise to (+) PIP3

Genes (38): ADRA1B, AKT1, ARHGEF1, CASP3, CRK, CXCL8, EGFR, GAB1, GNB1, GNG2, GSK3B, HBEGF, HRAS, IL6, LPA, LPAR1, LPAR2, LPAR3, LYN, MAGI3, MAPT, MMP2, MMP9, NFKBIA, NHERF2, PAK1, PLCB3, PLCG1, PLD2, PRKCE, PRKD1, PTK2, PTK2B, PXN, RAC1, SRC, TIAM1, TRIP6